# OSBPL9
Type: protein
Organism: Homo sapiens
Identifier: Q96SU4
Protein name: Oxysterol-binding protein-related protein 9

Targets:
OSBPL9 is a component of OSBPL9-OSBPL10 oxysterol-binding protein-related complex (complex). PMID 36853333
OSBPL9 is a component of OSBPL9-OSBPL11 oxysterol-binding protein-related complex (complex). PMID 20599956